Fras1+Frem1+Npnt
Organism: Mus musculus

Receptors in cell-cell communication lists:
Itga8+Itgb1: listed by LIANA mouse consensus